Participants:
- kanamycin A [kanamycin A(4+)]: CHEBI:58214; formula C18H40N4O11, charge 4; SMILES [NH3+]C[C@H]1O[C@H](O[C@H]2[C@H](O)[C@@H](O[C@H]3O[C@H](CO)[C@@H](O)[C@H]([NH3+])[C@H]3O)[C@H]([NH3+])C[C@@H]2[NH3+])[C@H](O)[C@@H](O)[C@@H]1O
- GTP [GTP(4−)]: CHEBI:37565; formula C10H12N5O14P3, charge -4; SMILES Nc1nc2c(ncn2[C@@H]2O[C@H](COP(=O)([O-])OP(=O)([O-])OP(=O)([O-])[O-])[C@@H](O)[C@H]2O)c(=O)[nH]1
- 4'-guanylylkanamycin A [4'-guanylylkanamycin A(3+)]: CHEBI:233207; formula C28H51N9O18P, charge 3; SMILES Nc1nc2c(ncn2[C@@H]2O[C@H](COP(=O)([O-])O[C@H]3[C@H](O)[C@@H](O)[C@@H](O[C@H]4[C@H](O)[C@@H](O[C@H]5O[C@H](CO)[C@@H](O)[C@H]([NH3+])[C@H]5O)[C@H]([NH3+])C[C@@H]4[NH3+])O[C@@H]3C[NH3+])[C@@H](O)[C@H]2O)c(=O)[nH]1
- diphosphate [diphosphate(3−)]: CHEBI:33019; formula HO7P2, charge -3; SMILES O=P([O-])([O-])OP(=O)([O-])O
Reaction SMILES (left to right): [NH3+]C[C@H]1O[C@H](O[C@H]2[C@H](O)[C@@H](O[C@H]3O[C@H](CO)[C@@H](O)[C@H]([NH3+])[C@H]3O)[C@H]([NH3+])C[C@@H]2[NH3+])[C@H](O)[C@@H](O)[C@@H]1O.NC1=NC2=C(N=CN2[C@@H]2O[C@H](COP(=O)([O-])OP(=O)([O-])OP(=O)([O-])[O-])[C@@H](O)[C@H]2O)C(=O)N1>>NC1=NC2=C(/N=C\N2[C@@H]2O[C@H](COP(=O)([O-])O[C@H]3[C@H](O)[C@@H](O)[C@@H](O[C@H]4[C@H](O)[C@@H](O[C@H]5O[C@H](CO)[C@@H](O)[C@H]([NH3+])[C@H]5O)[C@H]([NH3+])C[C@@H]4[NH3+])O[C@@H]3C[NH3+])[C@@H](O)[C@H]2O)C(=O)N1.O=P([O-])([O-])OP(=O)([O-])O
Status: approved, chemically balanced.

Enzymes curated in Swiss-Prot (2 proteins, 2 organisms):
- Staphylococcus aureus: knt, Aminoglycoside nucleotidyltransferase (4') (P05057; experimental; PMID:21040710)
- Bacillus sp: knt, Aminoglycoside nucleotidyltransferase (4') (P05058; by similarity)

Literature: PMID:21040710

These participants make up RHEA:83695: kanamycin A + GTP = 4'-guanylylkanamycin A + diphosphate
